A biochemical reaction

Equation:
trans,trans-Farnesyl diphosphate <=> Aristolochene + Diphosphate

Compounds:
  Diphosphate (C00013, H4P2O7)
  trans,trans-Farnesyl diphosphate (C00448, C15H28O7P2)
  Aristolochene (C02004, C15H24)

Substrate-product pairs:
  trans,trans-Farnesyl diphosphate / Aristolochene (RC00691)

Pathways:
  Sesquiterpenoid and triterpenoid biosynthesis (map00909)
  Metabolic pathways (map01100)
  Biosynthesis of secondary metabolites (map01110)

The reaction described above: trans,trans-farnesyl-diphosphate farnesyltransferase (bicyclizing)
KEGG reaction R02307

Enzymes:
  aristolochene synthase (EC 4.2.3.9)

Orthologs:
  aristolochene synthase (ARI1, K14180)

Cross-references:
  RHEA: 19828
